Text mining of the figure suggests these Homo sapiens genes: DNAH8, LAX1, DYNLL1, CDKN2A, APP, AAAS, AAA1, SARDH, SRL, NR1I2

Caption: Auxin concentration in the cell is regulated by three different pathways: biosynthesis, transport, and signal transduction. Cytosolic biosynthesis is mainly performed by the TAA1/YUC pathway. Auxin concentration in the cell can be modulated through PIN and ABCB membrane proteins. The auxin signal is transduced through the mediation of ARF-AUX/IAA transcription factors
Paper: Role of transcriptional regulation in auxin-mediated response to abiotic stresses. Davide Marzi, et al. Front Genet. 2024;15(NA). PMC11076734, F1
Pathway figure: Auxin concentration in the cell is regulated by three different pathways: biosynthesis, transport, and signal transduction
